Ccl3 (MGI:MGI:98260)
GO-CAM causal activity model. Organism: Mus musculus.

Annotated activities:
- Ccl3 has chemokine activity [PMID 7594543]
- Ccl3 has protein binding; input Ackr2 [PMID 9139699]
- Ccl3 has protein binding; input Ccr3 [PMID 7594543]
- Ccl3 has protein binding; input Ccr1 [PMID 7594543]
Other statements:
- Ccl3 (located in extracellular region (part of serum)) [PMID 19139201]
- Ccl3 (located in extracellular region) [PMID 23460747]